Nodes of the mirror neuron system (MNS) and areas of top-down control as included in the social top-down response modulation (STORM) model, EP-M model and broken mirror hypothesis (BMH) of autism spectrum condition
Continuing to look in the mirror: A review of neuroscientific evidence for the broken mirror hypothesis, EP-M model and STORM model of autism spectrum conditions. Luke Yates, et al. Autism. 2020 Nov;24(8):1945-1959. PMC7539595, F1

Nodes of the mirror neuron system (MNS) and areas of top-down control as included in the social top-down response modulation (STORM) model, EP-M model and broken mirror hypothesis (BMH) of autism spectrum condition. The crosses indicate suggested locations of abnormality/dysfunction proposed by different models. (a) This includes all regions and pathways across the three models. (b) This represents global dysfunction of the MNS stated by the BMH. (c) This demonstrates dysfunction to the Mimicry Pathway (M) but no dysfunction to the planning (P) or emulation (E) pathway of the MNS, proposed by the EP-M model. (d) This represents how top-down dysfunction could disrupt appropriate MNS functioning as suggested by the STORM model.PFC: prefrontal cortex; IFG: inferior frontal gyrus; IPL: inferior parietal lobe; MTG: middle temporal gyrus.

Automatic matches of the figure's words to Homo sapiens gene names (unchecked): CFP, PHLDA2, FAIM2
